Organism: Sinorhizobium medicae (strain WSM419) (Ensifer medicae)

Sub-pathway: betaine aldehyde from choline (cytochrome c reductase route)
Step 1 of 1: Oxygen-dependent choline dehydrogenase, gene betA (Smed_0562), UniProt A6U6Y8, EC 1.1.99.1, 1.2.1.8
  choline + A = betaine aldehyde + AH2 [RHEA:17433]
  betaine aldehyde + NAD(+) + H2O = glycine betaine + NADH + 2 H(+) [RHEA:15305]
  Cofactors: FAD
  Evidence for the pathway: by sequence model

Sub-pathway: betaine from betaine aldehyde
Step 1 of 1: Betaine aldehyde dehydrogenase, gene betB (Smed_0563), UniProt A6U6Y9, EC 1.2.1.8
  betaine aldehyde + NAD(+) + H2O => glycine betaine + NADH + 2 H(+) [RHEA:15305]
  Cofactors: K(+)
  Evidence for the pathway: by sequence model

Pathway: betaine biosynthesis via choline pathway (amine and polyamine biosynthesis) in Sinorhizobium medicae (strain WSM419) (Ensifer medicae).
